Curated chemical-gene interactions, Comparative Toxicogenomics Database
Organism: Homo sapiens

Interactions in context:
- the compound binds to and results in decreased activity of F2 protein (PMID 16084352)

Compound: melagatran (MeSH C109573)
